Ubiquitin
Type: protein family
Organism: Homo sapiens
Identifier: SIGNOR-PF89
Members: UBB, UBC, RPS27A, UBA52

Curated causal relations that act on it:
OTULIN (Ubiquitin thioesterase otulin) up-regulates the quantity of Ubiquitin (protein family) by cleavage.
  Evidence (PMID 26235645; Homo sapiens, HeLa cell): Here we provide data suggesting that two of the four mammalian ubiquitin precursors, UBA52 and UBA80, are processed mostly post-translationally whereas the other two, UBB and UBC, probably undergo a combination of co- and post-translational processing. Using an unbiased biochemical approach we found that UCHL3, USP9X, USP7, USP5 and Otulin/Gumby/FAM105b are by far the most active DUBs acting on these precursors.

UCHL3 (Ubiquitin carboxyl-terminal hydrolase isozyme L3) up-regulates the quantity of Ubiquitin (protein family) by cleavage.
  Evidence (PMID 26235645; Homo sapiens, HeLa cell): Here we provide data suggesting that two of the four mammalian ubiquitin precursors, UBA52 and UBA80, are processed mostly post-translationally whereas the other two, UBB and UBC, probably undergo a combination of co- and post-translational processing. Using an unbiased biochemical approach we found that UCHL3, USP9X, USP7, USP5 and Otulin/Gumby/FAM105b are by far the most active DUBs acting on these precursors.

USP5 (Ubiquitin carboxyl-terminal hydrolase 5) up-regulates the quantity of Ubiquitin (protein family) by cleavage.
  Evidence (PMID 26235645; Homo sapiens, HeLa cell): Here we provide data suggesting that two of the four mammalian ubiquitin precursors, UBA52 and UBA80, are processed mostly post-translationally whereas the other two, UBB and UBC, probably undergo a combination of co- and post-translational processing. Using an unbiased biochemical approach we found that UCHL3, USP9X, USP7, USP5 and Otulin/Gumby/FAM105b are by far the most active DUBs acting on these precursors.

USP7 (Ubiquitin C-terminal hydrolase 7) up-regulates the quantity of Ubiquitin (protein family) by cleavage.
  Evidence (PMID 26235645; Homo sapiens, HeLa cell): Here we provide data suggesting that two of the four mammalian ubiquitin precursors, UBA52 and UBA80, are processed mostly post-translationally whereas the other two, UBB and UBC, probably undergo a combination of co- and post-translational processing. Using an unbiased biochemical approach we found that UCHL3, USP9X, USP7, USP5 and Otulin/Gumby/FAM105b are by far the most active DUBs acting on these precursors.

USP9X (Ubiquitin carboxyl-terminal hydrolase 9X) up-regulates the quantity of Ubiquitin (protein family) by cleavage.
  Evidence (PMID 26235645; Homo sapiens, HeLa cell): Here we provide data suggesting that two of the four mammalian ubiquitin precursors, UBA52 and UBA80, are processed mostly post-translationally whereas the other two, UBB and UBC, probably undergo a combination of co- and post-translational processing. Using an unbiased biochemical approach we found that UCHL3, USP9X, USP7, USP5 and Otulin/Gumby/FAM105b are by far the most active DUBs acting on these precursors.

PINK1 (Serine/threonine-protein kinase PINK1, mitochondrial) up-regulates Ubiquitin (protein family) by phosphorylation at Ser65 (DYNIQKEsTLHLVLR).
  Evidence (PMID 24784582): Here we report that ubiquitin is the genuine substrate of PINK1. PINK1 phosphorylated ubiquitin at Ser 65 both in vitro and in cells, and a Ser 65 phosphopeptide derived from endogenous ubiquitin was only detected in cells in the presence of PINK1 and following a decrease in mitochondrial membrane potential.